# Cefotetan disodium
KEGG compound C14007
Also called: Cefotetan sodium

[Properties]
  Formula: C17H15N7O8S4. 2Na
  Exact mass: 618.966
  Mol weight: 619.5826

[Comment]
  Same as: D02228

[Cross-references]
  CAS: 74356-00-6
  PubChem: 854248
  NIKKAJI: J66.406E
